7-methylindole
Homo sapiens, Comparative Toxicogenomics Database, MeSH C508418

7-methylindole results in increased expression of mRNA:
- ABCB1, CYP3A4, NR1I2 (PMID 32092453)
- CYP1A1, CYP1A2 (PMID 31201936)

7-methylindole results in increased expression of protein:
- CYP1A2 (PMID 31201936)

Interactions in context:
- 7-methylindole inhibits the reaction [Tetrachlorodibenzodioxin results in increased activity of CYP1A1 protein] (PMID 31201936)
- 7-methylindole results in increased expression of and results in increased activity of CYP1A1 protein (PMID 31201936)
